2-hydroxy-3,5,3',5'-tetramethoxystilbene
Homo sapiens, Comparative Toxicogenomics Database, MeSH C584586

Interactions in context:
- 2-hydroxy-3,5,3',5'-tetramethoxystilbene inhibits the reaction [CGA protein results in increased expression of STAR protein] (PMID 19603415)
- 2-hydroxy-3,5,3',5'-tetramethoxystilbene inhibits the reaction [CGA protein results in increased secretion of Testosterone] (PMID 19603415)
